uncharacterized protein
KEGG ortholog K09744

## Functional classification
- KEGG Orthology (KO) > Not Included in Pathway or Brite > Poorly characterized > Function unknown

## Cross-references
- COG: COG3372
